Activation of PPARG by bioactive lipids can modulate signaling in progressive colorectal cancer
Eicosanoid pathway in colorectal cancer: Recent updates. Sinem Tuncer, et al. World J Gastroenterol. 2015 Nov 7;21(41):11748-11766. PMC4631974, F2

Activation of PPARγ by bioactive lipids can modulate signaling in progressive colorectal cancer. 15-deoxy-delta(12,14)-prostaglandin J2 (15-PGJ2), generated from arachidonic acid (AA) by the enzymatic action of COX-2, acts as a ligand for PPARγ. Co-activators such as RXR activation of tumor suppressive signaling through Kruppel-like factor 4 (KLF4) in colorectal cancer (CRC) have also been reported. Binding to co-repressors may lead to repression of various transcription factors such as nuclear factor kappa B (NF-κB), AP1 (Activator Protein-1, c-Jun and c-Fos), c-Myc or STAT. 13(S)-hydroxyoctadecadienoic acid [13(S)-HODE], generated by oxygenation of linoleic acid (LA) by 15-LOX-1, can act as a ligand for PPARγ and lead to inhibition of NF-κB activity. 13(S)-HODE may also inhibit the transcriptional activities of PPARβ/δ and STAT3, and thereby reduce inflammation and angiogenesis in CRC.

Possible Homo sapiens genes, matched automatically to the figure's text: KLF4, MUC1, NOTCH3
